Relations of Homo sapiens SNPH in Comparative Toxicogenomics Database, through Pathway Commons

SNPH is affected by Aflatoxin B2 alpha [PMID 30157460]; N(alpha)-methyl-L-tryptophan [PMID 31054353]; aflatoxin B1 [PMID 27153756, 30157460]; aristolochic acid A [PMID 33212167]; benzo[a]pyrene [PMID 27901495, 30157460]; benzo[e]pyrene [PMID 30157460]; birabresib [PMID 35486664]; doxorubicin [PMID 29803840]; methapyrilene [PMID 30157460]; paracetamol [PMID 29067470, 33387578]; sunitinib [PMID 31533062]; valproic acid [PMID 28001369]; zoledronic acid [PMID 24714768].